Organism: Drosophila melanogaster

Ligands in cell-cell communication lists:
Adgf-A2: listed by FlyPhoneDB2; other; low rank; prediction
BthD (Selenoprotein BthD): listed by FlyPhoneDB2; other; low rank; prediction
CG31145 (Extracellular serine/threonine protein CG31145): listed by FlyPhoneDB2; other; low rank; prediction
[this receptor]: listed by FlyPhoneDB2; other; high rank; annotation
Vago (Protein Vago): listed by FlyPhoneDB2; other; low rank; prediction
obst-E (Protein obstructor-E): listed by FlyPhoneDB2; other; low rank; prediction

Receptor: Cad96Cb